References for The Golgi pH Regulator (GPHR) Family (TC 1.A.38)
============================================================

Edwards JC. and Kahl CR. (2010). Chloride channels of intracellular membranes. FEBS Lett. 584(10):2102-11.
Ma, Y., X. Dai, Y. Xu, W. Luo, X. Zheng, D. Zeng, Y. Pan, X. Lin, H. Liu, D. Zhang, J. Xiao, X. Guo, S. Xu, Y. Niu, J. Jin, H. Zhang, X. Xu, L. Li, W. Wang, Q. Qian, S. Ge, and K. Chong. (2015). COLD1 confers chilling tolerance in rice. Cell 160: 1209-1221.
Maeda, Y., T. Ide, M. Koike, Y. Uchiyama, and T. Kinoshita. (2008). GPHR is a novel anion channel critical for acidification and functions of the Golgi apparatus. Nat. Cell Biol. 10: 1135-1145.